(L-asparaginyl)adenylate (cpd46342) in ModelSEED biochemistry

formula C14H19N7O9P, charge -1, mass 461.327; SMILES NC(=O)C[C@H](N)C(=O)OP(=O)([O-])OC[C@H]1O[C@@H](n2cnc3c(N)ncnc32)[C@H](O)[C@@H]1O; InChIKey BZHVCXQAFQWXPZ-VWJPMABRSA-M

Synonyms: L-asparaginyl-adenylate

MetaCyc CPD-22724

Consumed in:
- (L-asparaginyl)adenylate + a holo [ClbN polyketide synthase] <=> AMP + H+ (rxn57983)
- PPi + (L-asparaginyl)adenylate => ATP + L-Asparagine (rxn59154)